Organism: Homo sapiens
Source: CORUM
Purification: coimmunoprecipitation; pull down
Reference: PMID 16764853

Subunits (4):
- AURKB (aurora kinase B): Aurora kinase B
- EVI5 (ecotropic viral integration site 5): Ecotropic viral integration site 5 protein homolog
- BIRC5 (baculoviral IAP repeat containing 5): Baculoviral IAP repeat-containing protein 5
- INCENP (inner centromere protein): Inner centromere protein

Complex: BIRC5-AURKB-INCENP-EVI5 complex
Functions: cytokinesis; division septum assembly
